EC 3.1.1.64: retinoid isomerohydrolase

Other names: all-trans-retinylester 11-cis isomerohydrolase; all-trans-retinyl-palmitate hydrolase
Class: Hydrolases (EC 3.-.-.-) > Acting on ester bonds (EC 3.1.-.-) > Carboxylic ester hydrolases (EC 3.1.1.-)
Reaction catalysed:
- an all-trans-retinyl ester + H2O = 11-cis-retinol + a fatty acid + H(+)
Rhea reactions: an all-trans-retinyl ester + H2O = 11-cis-retinol + a fatty acid + H(+) (RHEA:31771); all-trans-retinyl hexadecanoate + H2O = 11-cis-retinol + hexadecanoate + H(+) (RHEA:31775)
Comments:
- This enzyme, which operates in the retinal pigment epithelium (RPE), catalyzes the cleavage and isomerization of all-trans-retinyl fatty acid esters to 11-cis-retinol, a key step in the regeneration of the visual chromophore in the vertebrate visual cycle.
- Interaction of the enzyme with the membrane is critical for its enzymatic activity.
- Formerly EC 5.2.1.7.
Cofactors recorded on its proteins: Fe(2+) (11)

Swiss-Prot proteins (11 in 10 organisms):
- Ambystoma tigrinum (Eastern tiger salamander): RPE65 (Q9YI25)
- Bos taurus (Bovine): RPE65 (Q28175)
- Canis lupus familiaris (Dog) (Canis familiaris): RPE65 (Q9TVB8)
- Chlorocebus aethiops (Green monkey) (Cercopithecus aethiops): RPE65 (Q9XT71)
- Cynops pyrrhogaster (Japanese fire-bellied newt) (Molge pyrrhogaster): RPE65 (Q8AXN9)
- Danio rerio (Zebrafish) (Brachydanio rerio): rpe65a (Q6PBW5), rpe65c (A9C3R8)
- Gallus gallus (Chicken): RPE65 (Q9YGX2)
- Homo sapiens (Human): RPE65 (Q16518)
- Mus musculus (Mouse): Rpe65 (Q91ZQ5)
- Rattus norvegicus (Rat): Rpe65 (O70276)
